Defective ABCA3 causes SMDP3

Organism: Homo sapiens
Source: Reactome R-HSA-5683678

Part of: ABC transporter disorders

ATP-binding cassette sub-family A member 3 (ABCA3) is thought to play a role in the formation of pulmonary surfactant by transporting lipids such as cholesterol into lamellar bodies (LBs) in alveolar type II cells. In LBs, surfactant proteins and lipids are assembled into bilayer membranes that are secreted into the alveolar airspace, where they form a surface film at the air–liquid interface. Defects in ABCA3 can cause pulmonary surfactant metabolism dysfunction 3 (SMDP3), a usually fatal pulmonary disease in newborns, characterised by the absence of normal LBs and the presence of electron-dense inclusions within small vesicular structures. Loss of secretion of lipid pulmonary surfactants causes excessive lipoprotein accumulation in the alveoli resulting in severe respiratory distress (Shulenin et al. 2004, Quazi & Molday 2011, Tarling et al. 2014, Whitsett et al. 2015).
PMID: 25621661, 23415156, 21967062, 15044640

Steps:

Reaction 1: Defective ABCA3 does not transport PC, PG from ER membrane to lamellar body
ATP-binding cassette sub-family A member 3 (ABCA3) is thought to play a role in the formation of pulmonary surfactant by transporting lipids such as cholesterol into lamellar bodies (LBs) in alveolar type II cells. In LBs, surfactant proteins and lipids are assembled into bilayer membranes that are secreted via ABCA3 into the alveolar airspace, where they form a surface film at the air–liquid interface. Defects in ABCA3 can cause pulmonary surfactant metabolism dysfunction 3 (SMDP3; MIM:610921), a usually fatal pulmonary disease in newborns, characterised structurally by the absence of normal LBs and the presence of electron-dense inclusions within small vesicular structures. Loss of secretion of lipid pulmonary surfactants causes excessive lipoprotein accumulation in the alveoli resulting in severe respiratory distress. Mutations causing SMDP3 include W1142*, L101P, L1553P, L326P, D253H and T1173R (Shulenin et al. 2004, Kunig et al. 2007, Flamein et al. 2012).
Failed reaction: it does not take place, and no products form. Normal inputs: PC, PG [endoplasmic reticulum membrane] + H2O [cytosol] + ATP [cytosol]
Defective catalyst: ABCA3 mutants [lamellar body membrane], lacking its normal lipid carrier activity
Where:
  PC, PG = any of PC, PG
  PC = 1,2-diacyl-sn-glycero-3-phosphocholine
  PG = 1,2-diacyl-sn-glycero-3-phospho-(1'-sn-glycerol)(1-)
  ABCA3 mutants = any of ABCA3 D253H, ABCA3 L101P, ABCA3 L1553P, ABCA3 L326P, ABCA3 T1173R, ABCA3 W1142*
PMID: 22068586, 17719949, 15044640

Members (1): ABCA3